HAL9 regulon
Saccharomyces cerevisiae S288c, YEASTRACT+

Systematic name: YOL089C
Product: Hal9p
Targets: 294 genes: 133 with DNA binding evidence, 174 with expression evidence, 13 with both
Sign: positive means that the factor raises the gene's expression

Chip-on-chip (direct evidence; Harbison 2004, PMID 15343339). Strain S288c. Condition: YPD medium; mid-log phase. Genes bound (28):
HMRA2, YCR102C, YDL071C, YDL068W, YDR042C, TVP23, YER135C, ERG26, ENV11, UPF3, CRM1, SLH1, CAL4, MSN4, EMA19, YLR460C, STB4, ROY1, YNL337W, YNL134C, SNI445, GPI15, CSS3, YOL085C, PHM7,
SGE1, YDR098C-B, YDR098C-A

Chip-on-chip (direct evidence; Workman 2006, PMID 16709784). Strain S288c. Genes bound (6):
YKL063C, MSN4, YLR460C, PAU4, ADH1, PHM7

ChIP-exo (direct evidence; Rossi 2021, PMID 33692541). Strain BY4741. Condition: YPD medium, 25.C. Genes bound (31):
TEF2, GAL3, SNQ2, ENA1, AHA1, PDR15, CAX4, TDH3, YAP1802, MPC3, ENO2, OYE2, RGI2, VHR1, TDH2, TPO1, SSA2, GID8, YNL134C, YOL085C, PHM7, HMS1, ATG40, PDR5, TEF1,
CYC3, SSA1, EFB1, YBL029C-A, YGR035W-A, YOR032W-A

Chip-on-chip (direct evidence; Lee 2002, PMID 12399584). Strain S288c. Condition: YPD medium; mid-log phase. Genes bound (89):
CHK1, PMP1, FUB1, YCR102C, YCR102W-A, RPL35A, RBS1, VMA1, GID12, ATG9, SUB2, RPL31A, YDL071C, BDF2, YDL068W, YDL062W, MBP1, RMD1, RPS11A, YDR042C, AIM7, RPS13, RRP8, SLY1, HST4,
AHA1, HIM1, RPL27B, SPS2, MNN1, NOP16, MRX20, YGL102C, ERG26, YGR026W, SPR3, RPS23A, CRM1, YHB1, YGR259C, TNA1, RPL14B, LAM1, FMO1, OYE2, DAS1, PRE3, YKL111C, YKL063C, MSN4,
KTR2, OAF3, PTR2, FRA1, MMM1, SMC4, IDP2, FRE1, YLR460C, PCL1, YNL134C, MRX15, PSF3, TRM13, RPS19A, YOL085C, PHM7, YOL013W-A, HMS1, CYC2, RPL3, NOC2, IRC13, RPL21B, RPS23B,
PET9, YBL029W, HTB2, EDS1, SNR190, SNR55, SNR57, SNR59, SNR61, SNR67, SNR71, YNCL0032C, YNCJ0001C, YNCG0046W

Northern blot - wt vs TF mutant (indirect evidence; Akache 2002, PMID 11943786). Strain S288c. Condition: Exponential-phase cells cultivated in SC medium. Genes positively regulated (2):
PDR16, PDR5

RT-PCR - wt vs TF LOF mutant (indirect evidence; PMID 36300931). Strain BY4741. Condition: YPD medium. Genes negatively regulated (1):
HSP12

RT-PCR - wt vs TF LOF mutant (indirect evidence; PMID 36300931). Strain BY4741. Condition: YPD medium + 25 microM MMV688766 (drug). Genes negatively regulated (1):
HSP12

lacZ - wt vs TF mutant (indirect evidence; Mendizabal 1998, PMID 9559673). Strain S288c. Condition: Osmotic stress. Genes positively regulated (1):
ENA1

Microarray analysis - WT vs TF Deletion (indirect evidence; Reimand 2010, PMID 20385592). Strain BY4741; S288C; R1158. Condition: Standard YPD conditions Dataset ewxtracted from The Longhorn Array Database (LAD). Transcription factor gene deletion. Genes negatively regulated (71):
EXO84, EHT1, PAF1, KAR4, YCR102C, STP4, MRPL1, MKC7, CPP2, PRP28, YDR274C, RAD34, MUS81, PKH3, MNN1, GPP2, HSP12, YGL109W, ALK1, FMP48, MPC3, YHL037C, RRP3, CDC23, RIX1,
IMA3, YIL092W, FLO11, DCG1, MGA2, CYC1, RSF2, CWP1, RRP14, MNR2, MSN4, CSE4, FPT1, MET1, PTR2, BAS1, RIX7, TPO1, SRL2, RAX2, DCN1, YLR156W, YLR296W, YLR460C, RPM2,
RCH1, MIH1, RIM9, GAT2, NDE1, YMR254C, SCS7, YNL234W, YNL179C, YGP1, YNL134C, RCM1, ASI3, IZH4, YOR024W, TOA1, CUP9, CDC24, YAR053W, ECM13, YKR035C

Microarray analysis - WT vs TF Deletion (indirect evidence; Reimand 2010, PMID 20385592). Strain BY4741; S288C; R1158. Condition: Standard YPD conditions Dataset ewxtracted from The Longhorn Array Database (LAD). Transcription factor gene deletion. Genes positively regulated (100):
OPY1, GPX2, PHO89, PGS1, YCR013C, CPR4, EMA35, YDL211C, GGC1, ARF1, PRM7, FYV1, HEM13, YDR048C, IPT1, CPR1, SAS4, STE14, PHO8, FPR2, ERG28, ALD5, MIG2, LEU1, YHB1,
AIM17, VMA16, GAR1, GND1, BAT1, QDR2, MHO1, CAL4, ILV3, BAT2, ADD66, MIA40, YKL153W, OAC1, YKL030W, ALT1, ERG27, YLR101C, DIC1, YLR349W, ILV5, ATR1, HXT2, YMR027W, SEN15,
ADH3, ERG12, ERG8, FSH2, DFG5, TDA1, FET4, MRPS18, PDR17, ADE12, PPN2, RPC19, SIS1, LYS9, MCH4, HAL9, GPD2, ARG1, AKR2, IDH2, MTR10, HIS3, MCT1, YOR225W, ISU2,
WTM1, DGA1, MBF1, TGS1, SSU1, LGE1, SWI1, CHL1, TEF1, SRP54, GLD1, RPC40, DBF20, CTR1, CTF4, TAZ1, KAR3, MAY24, KRE6, BET2, PZF1, RPC82, QCR2, YPR202W, KAR2
